MNXR181606: alcohol dehydrogenase [NAD(P)+]

Reaction: NADP(+) (MNXM5) + Palustradienol (MNXM7621) = dehydroabietadienal (MNXM734770) + NADPH (MNXM738702)
Not balanced or not checked.
Compounds:
- NADP(+) (MNXM5; chebi:58349), C21H25N7O17P3, charge -3, SMILES NC(=O)C1=CC=C[N+]([C@@H]2O[C@H](COP(=O)([O-])OP(=O)([O-])OC[C@H]3O[C@@H](N4C=NC5=C4N=CN=C5N)[C@H](OP(=O)([O-])[O-])[C@@H]3O)[C@@H](O)[C@H]2O)=C1
- Palustradienol (MNXM7621; chebi:81594), C20H32O, charge 0, SMILES CC(C)C1=CC2=C(CC1)[C@@]1(C)CCC[C@@](C)(CO)[C@@H]1CC2
- dehydroabietadienal (MNXM734770; metacycM:CPD-8724), C20H28O, charge 0, SMILES CC(C)C1=CC=C2C(=C1)CCC1[C@](C)(C=O)CCC[C@]21C
- NADPH (MNXM738702; chebi:57783), C21H26N7O17P3, charge -4, SMILES NC(=O)C1=CN([C@@H]2O[C@H](COP(=O)([O-])OP(=O)([O-])OC[C@H]3O[C@@H](N4C=NC5=C4N=CN=C5N)[C@H](OP(=O)([O-])[O-])[C@@H]3O)[C@@H](O)[C@H]2O)C=CC1
EC numbers: 1.1.1.71 (alcohol dehydrogenase [NAD(P)(+)])

The same reaction in each source database:
- ModelSEED rxn36280 (alcohol dehydrogenase [NAD(P)+]; ALCOHOL-DEHYDROGENASE-NADP+-RXN.c.metaexp.CPD-8714_CPD-8724_NADP_NADPH; alcohol dehydrogenase [NAD(P)]; alcohol:NAD(P)+ oxidoreductase; aldehyde reductase (NADPH/NADH); retinal reductase): NADP + Palustradienol = NADPH + 3 H+ + dehydroabietadienal
